Complex: Tubulin-Crmp2-Klc1 complex
Species: Rattus norvegicus
Database: CORUM
Description: Soluble tubulin binds to the middle of CRMP-2 and forms a trimeric complex with CRMP-2-KLC1.
Functions: axonogenesis; axis elongation
Purification: coimmunoprecipitation
Reference: PMID 15935053

Subunits (4):
- Dpysl2 (dihydropyrimidinase-like 2): Dihydropyrimidinase-related protein 2
- Klc1 (kinesin light chain 1): Kinesin light chain 1
- Tuba1b (tubulin, alpha 1B): Tubulin alpha-1B chain
- Tuba1a (tubulin, alpha 1A): Tubulin alpha-1A chain
